Organism: Shigella dysenteriae serotype 1 (strain Sd197)

Sub-pathway: alpha-ribazole from 5,6-dimethylbenzimidazole
Step 1 of 2: Nicotinate-nucleotide--dimethylbenzimidazole phosphoribosyltransferase, gene cobT (SDY_2242), UniProt Q32ED0, EC 2.4.2.21
  5,6-dimethylbenzimidazole + nicotinate beta-D-ribonucleotide = alpha-ribazole 5'-phosphate + nicotinate + H(+) [RHEA:11196]
  Function: Catalyzes the synthesis of alpha-ribazole-5'-phosphate from nicotinate mononucleotide (NAMN) and 5,6-dimethylbenzimidazole (DMB).
  Evidence for the pathway: by sequence model

Pathway: alpha-ribazole biosynthesis (nucleoside biosynthesis) in Shigella dysenteriae serotype 1 (strain Sd197).
